MNXR152901: N-Acetyl-D-glucosamine(anhydrous)N-Acetylmuramyl-tetrapeptide beta -1,4-N-acetylglucosaminidase

Reaction: N-acetyl-D-glucosamine (MNXM1105935) + 1,6-anhydrous-N-Acetylmuramyl-tetrapeptide (MNXM737948) = N-Acetyl-D-glucosamine(anhydrous)N-Acetylmuramyl-tetrapeptide (MNXM739017) + H2O (WATER)
Mass and charge balanced.

The same reaction in each source database:
- BiGG AGM4PH (N-Acetyl-D-glucosamine(anhydrous)N-Acetylmuramyl-tetrapeptide beta -1,4-N-acetylglucosaminidase): N-Acetyl-D-glucosamine + 1,6-anhydrous-N-Acetylmuramyl-tetrapeptide = N-Acetyl-D-glucosamine(anhydrous)N-Acetylmuramyl-tetrapeptide + H2O H2O
